MNXR165141: reaction in the MetaNetX namespace

Reaction: 2-oxoglutarate + O2 + N-geranyl-L-glutamate = CO2 + succinate + dainate A + H2O
Mass and charge balanced.
EC numbers: 1.14.11

The same reaction in each source database:
- MetaCyc RXN-20905: N-geranyl-L-glutamate + dioxygen + 2-oxoglutarate => dainic acid A + succinate + CO2 + H2O + H+
- Rhea 68176: N-geranyl-L-glutamate + 2-oxoglutarate + O2 = dainate A + succinate + CO2 + H2O
